FZD2
Class: G protein-coupled receptor
Family: Class Frizzled GPCRs
Genes: human FZD2; mouse Fzd2; rat Fzd2

Ligands:
vantictumab (antibody, antagonist; pIC50 9.0; human; PMID 22753465)